TOR pathway activation
TOR pathway activation in Zea mays L. tissues. Verónica Garrocho-Villegas, et al. Plant Signal Behav. 2012 Jun 1;7(6):675-677. PMC3442865, Figure 1

Figure 1. Putative plant PI3K/TOR-S6K pathway. Pathway activation by plant IGFs or insulin turns on a signaling cascade of reactions through the phosphorylation of kinases, mainly TOR and S6K, ultimately targeting ribosome synthesis. Arrowheads denote activation and truncated lines inhibition, interrogation marks denote no confirmed function (Modified from Sotelo et al.).

Text mining of the figure suggests these Homo sapiens genes: MTOR, PDK1, EIF4E
